Automatic matches of the figure's words to Homo sapiens gene names (unchecked): RPS2

Caption: Up-regulated genes in the plant–pathogen interaction signaling pathway (F/Q vs F). The up-regulated genes are indicated by red boxes
Paper: Transcriptome analysis of scions grafted to potato rootstock for improving late blight resistance. Yuexin Li, et al. BMC Plant Biol. 2021;21:272. PMC8204497, F6
Pathway figure: Transcriptome analysis of scions grafted to potato rootstock for improving late blight resistance
